Coenzyme F420 biosynthesis in Methanocaldococcus vulcanius (strain ATCC 700851 / DSM 12094 / M7) (Methanococcus vulcanius)

Class: Cofactor biosynthesis

Member: 2-amino-5-formylamino-6-ribosylaminopyrimidin-4(3H)-one 5'-monophosphate deformylase, gene arfB (Metvu_0787), UniProt C9RGE3, EC 3.5.1.102
  2-amino-5-formylamino-6-(5-phospho-D-ribosylamino)pyrimidin-4(3H)-one + H2O = 2,5-diamino-6-(1-D-ribosylamino)pyrimidin-4(3H)-one 5'-phosphate + formate + H(+) [RHEA:27282]
  Cofactors: Fe(2+), Zn(2+)
  Evidence for the pathway: by sequence model
Member: 2-phospho-L-lactate guanylyltransferase, gene cofC (Metvu_0088), UniProt C9REF5, EC 2.7.7.68
  (2S)-2-phospholactate + GTP + H(+) = (2S)-lactyl-2-diphospho-5'-guanosine + diphosphate [RHEA:63424]
  Evidence for the pathway: by sequence model
